phospholipid remodeling (phosphatidylcholine, yeast)

Source: MetaCyc pathway diagram

Processes:
1. 1,2-dipalmitoyl-sn-glycero-3-phosphocholine + H2O => H+ + palmitate + 1-palmitoyl-sn-glycero-3-phosphocholine
   catalysed by: YKR089C [lipid droplet]
2. palmitoyl-CoA + 1-palmitoyl-sn-glycero-3-phosphocholine => 1,2-dipalmitoyl-sn-glycero-3-phosphocholine + coenzyme A
   catalysed by: YOR175C (inhibited by Zn2+); YPR140W (needs or is activated by a phospholipid) (inhibited by 1-palmitoyl-sn-glycero-3-phosphocholine, Zn2+)
3. a 1,2-diacyl-sn-glycerol + a phosphatidylcholine => a triacyl-sn-glycerol + a 1-acyl-sn-glycero-3-phosphocholine
   catalysed by: phospholipid:diacylglycerol acyltransferase; YPR140W

Identifier: PWY-7416
